# NADH dehydrogenase [ubiquinone] iron-sulfur protein 4, mitochondrial (gene NDUFS4, UniProt O43181, HMDBP00137, locus 5q11.1); also called CI-18 kDa, CI-AQDQ, Complex I-18 kDa, Complex I-AQDQ, NADH-ubiquinone oxidoreductase 18 kDa subunit

Organism: Homo sapiens
Location: Peripheral membrane protein; Mitochondrion inner membrane; Matrix side
General function: Involved in oxidoreductase activity, acting on NADH or NADPH
Specific function: Accessory subunit of the mitochondrial membrane respiratory chain NADH dehydrogenase (Complex I), that is believed not to be involved in catalysis. Complex I functions in the transfer of electrons from NADH to the respiratory chain. The immediate electron acceptor for the enzyme is believed to be ubiquinone
Domains: ETC_C1_NDUFA4 (PF04800)

## Associated metabolites
Fe2+; NADH; Sulfide; NAD; FAD; QH2; Ubiquinone-1; Ubiquinone-2

## Gene Ontology
Component: organelle membrane; organelle inner membrane; mitochondrial inner membrane; membrane; cell part
Function: catalytic activity; oxidoreductase activity; oxidoreductase activity, acting on nadh or nadph
Process: cellular metabolic process; metabolic process; generation of precursor metabolites and energy; electron transport chain

## References
PMID 15489334, PMID 12611891, PMID 9463323, PMID 16094384